EC 2.1.3.6: putrescine carbamoyltransferase

Class: Transferases (EC 2.-.-.-) > Transferring one-carbon groups (EC 2.1.-.-) > Carboxy- and carbamoyltransferases (EC 2.1.3.-)
Reaction catalysed:
- carbamoyl phosphate + putrescine = N-carbamoylputrescine + phosphate + H(+)
Rhea reactions: carbamoyl phosphate + putrescine = N-carbamoylputrescine + phosphate + H(+) (RHEA:21936)
Comments:
- The plant enzyme also catalyzes the reactions of EC 2.1.3.3, EC 2.7.2.2 and EC 3.5.3.12, thus acting as putrescine synthase, converting agmatine and ornithine into putrescine and citrulline respectively.
Pathways recorded on its proteins:
- Amine and polyamine biosynthesis; putrescine biosynthesis via agmatine pathway; putrescine from N-carbamoylputrescine (transferase route) (13)

Swiss-Prot proteins (13 in 13 organisms):
- Enterococcus faecalis (strain ATCC 700802 / V583): ptcA (Q837U7)
- Lactococcus lactis subsp. lactis (strain IL1403) (Streptococcus lactis): ptcA (Q9CEY4)
- Latilactobacillus sakei subsp. sakei (strain 23K) (Lactobacillus sakei subsp. sakei): ptcA (Q38ZL1)
- Levilactobacillus brevis (Lactobacillus brevis): ptcA (Q7B9Y6)
- Levilactobacillus brevis (strain ATCC 367 / BCRC 12310 / CIP 105137 / JCM 1170 / LMG 11437 / NCIMB 947 / NCTC 947) (Lactobacillus brevis): ptcA (Q03NG2)
- Listeria monocytogenes serotype 4b (strain CLIP80459): ptcA (C1KV77)
- Listeria monocytogenes serotype 4b (strain F2365): ptcA (Q725C8)
- Listeria monocytogenes serovar 1/2a (strain ATCC BAA-679 / EGD-e): ptcA (Q8YAS7)
- Mycoplasma capricolum subsp. capricolum (strain California kid / ATCC 27343 / NCTC 10154): ptcA (Q2SRJ4)
- Mycoplasma mycoides subsp. mycoides SC (strain CCUG 32753 / NCTC 10114 / PG1): ptcA (Q6MSR6)
- Pediococcus pentosaceus (strain ATCC 25745 / CCUG 21536 / LMG 10740 / 183-1w): ptcA (Q03HM9)
- Streptococcus mutans serotype c (strain ATCC 700610 / UA159): ptcA (Q8DW19)
- Streptococcus ratti: ptcA (B7S4N1)
